MNXR196941: anthocyanidin 3-sambubioside acyltransferase

Reaction: pelargonidin 3-O-beta-D-(caffeoyl)-sambubioside + H(+) + CoA = pelargonidin 3-O-beta-D-sambubioside + (E)-caffeoyl-CoA
Mass and charge balanced.
Compounds:
- pelargonidin 3-O-beta-D-(caffeoyl)-sambubioside (MNXM1368646; metacycM:CPD-18100), C35H34O17, charge 0, SMILES O=C(/C=C/C1=CC=C(O)C(O)=C1)OC[C@H]1O[C@@H](OC2=CC3=C([O-])C=C(O)C=C3[O+]=C2C2=CC=C(O)C=C2)[C@H](O[C@@H]2OC[C@@H](O)[C@H](O)[C@H]2O)[C@@H](O)[C@@H]1O
- H(+) (MNXM1; mnx:PROTON), H, charge 1, SMILES [H+]
- CoA (MNXM727276; chebi:57287), C21H32N7O16P3S, charge -4, SMILES CC(C)(COP(=O)([O-])OP(=O)([O-])OC[C@H]1O[C@@H](N2C=NC3=C2N=CN=C3N)[C@H](O)[C@@H]1OP(=O)([O-])[O-])[C@@H](O)C(=O)NCCC(=O)NCCS
- pelargonidin 3-O-beta-D-sambubioside (MNXM1368842; chebi:74809), C26H29O14, charge 1, SMILES OC[C@H]1O[C@@H](OC2=CC3=C(C=C(O)C=C3O)[O+]=C2C2=CC=C(O)C=C2)[C@H](O[C@@H]2OC[C@@H](O)[C@H](O)[C@H]2O)[C@@H](O)[C@@H]1O
- (E)-caffeoyl-CoA (MNXM1369521; chebi:87136), C30H38N7O19P3S, charge -4, SMILES CC(C)(COP(=O)([O-])OP(=O)([O-])OC[C@H]1O[C@@H](N2C=NC3=C2N=CN=C3N)[C@H](O)[C@@H]1OP(=O)([O-])[O-])[C@@H](O)C(=O)NCCC(=O)NCCSC(=O)/C=C/C1=CC=C(O)C(O)=C1
EC numbers: 2.3.1

The same reaction in each source database:
- MetaCyc RXN-16782 (anthocyanidin 3-sambubioside acyltransferase): pelargonidin 3-O-beta-D-sambubioside + (E)-caffeoyl-CoA + H+ => pelargonidin 3-O-beta-D-(caffeoyl)-sambubioside + coenzyme A
